Reaction: trans,trans-Farnesyl diphosphate + Protein cysteine <-> Diphosphate + S-Farnesyl protein (SABIO-RK)
Pathways: Biosynthesis of secondary metabolites; Terpenoid backbone biosynthesis
KEGG Reaction: R09844
MetaNetX Reaction: MNXR150657

Rattus norvegicus: protein farnesyltransferase (EC 2.5.1.58), Fnta (Q04631), Fntb (Q02293), Fntb (Q02293). Source: Mutagenesis studies of protein farnesyltransferase implicate aspartate beta 352 as a magnesium ligand (PMID 14532266).
  - Protein cysteine + trans,trans-Farnesyl diphosphate => S-Farnesyl protein + Diphosphate; cofactor Mn2+; recombinant; pH 7.8, 25 °C; concentration(trans,trans-Farnesyl diphosphate) 1e-06 M, kcat 0.017 ± 0.002 s^-1, concentration(Protein cysteine) 1e-05 M, concentration(Mn2+) 0.005 M, Km(Mn2+) 0.0022 ± 0.0002 M, concentration(unknown compound) 2.4e-08 M
  - trans,trans-Farnesyl diphosphate + Protein cysteine => Diphosphate + S-Farnesyl protein; cofactor Mn2+; concentration(Farnesyl diphosphate) 1e-06 M, concentration(Protein cysteine) 1e-05 M, kcat 0.017 ± 0.002 s^-1, concentration(Mn2+) 0.005 M, concentration(Enzyme) 2.4e-08 M, Km(Mn2+) 0.037 ± 0.005 M
  - trans,trans-Farnesyl diphosphate + Protein cysteine => S-Farnesyl protein + Diphosphate; cofactor Mg2+; concentration(Mg2+) 1e-05 to 0.06 M, concentration(Protein cysteine) 0.0001 M, concentration(Farnesyl diphosphate) 4e-07 M, concentration(Enzyme) 8e-07 M, rate const. 0.025 ± 0.001 s^-1
  - trans,trans-Farnesyl diphosphate + Protein cysteine => S-Farnesyl protein + Diphosphate; cofactor Mg2+; concentration(Enzyme) 8e-07 M, concentration(Farnesyl diphosphate) 4e-07 M, rate const. 0.3 ± 0.05 s^-1, Km(Mg2+) 0.11 ± 0.03 M, concentration(Protein cysteine) 0.0001 M, rate const. 0.024 ± 0.001 s^-1, concentration(Mg2+) 1e-05 to 0.06 M
  - Protein cysteine + trans,trans-Farnesyl diphosphate => Diphosphate + S-Farnesyl protein; cofactor Mn2+; recombinant; pH 7.8, 25 °C; rate const. 0.025 ± 0.001 s^-1, concentration(trans,trans-Farnesyl diphosphate) 4e-07 M, concentration(Protein cysteine) 0.0001 M, concentration(unknown compound) 8e-07 M, concentration(Mn2+) 1e-05 to 0.06 M, rate const. 9.7 ± 0.3 s^-1, Km(Mn2+) 0.0022 ± 0.0002 M
  - trans,trans-Farnesyl diphosphate + Protein cysteine => S-Farnesyl protein + Diphosphate; cofactor Mg2+; concentration(Farnesyl diphosphate) 2e-08 M, concentration(Enzyme) 1e-08 to 2e-07 M, concentration(Mg2+) 0.005 M, Kd(Farnesyl diphosphate) 2.1e-08 ± 4e-09 M
Rattus norvegicus: protein farnesyltransferase (EC 2.5.1.58), Fnta (Q04631), Fntb (Q02293), Fntb (Q02293). Source: Positively charged side chains in protein farnesyltransferase enhance catalysis by stabilizing the formation of the diphosphate leaving group (PMID 15122891).
  - Protein cysteine + trans,trans-Farnesyl diphosphate => Diphosphate + S-Farnesyl protein; kcat 0.064 ± 0.005 s^-1, concentration(Enzyme) 2.4e-08 M, concentration(Protein cysteine) 1e-05 M, concentration(Farnesyl diphosphate) 1e-06 M
Rattus norvegicus: protein farnesyltransferase (EC 2.5.1.58), Fnta (Q04631), Fntb (Q02293), Fnta (Q04631). Source: Mutagenesis studies of protein farnesyltransferase implicate aspartate beta 352 as a magnesium ligand (PMID 14532266).
  - Protein cysteine + trans,trans-Farnesyl diphosphate => Diphosphate + S-Farnesyl protein; cofactor Mg2+; recombinant; pH 7.8, 25 °C; concentration(unknown compound) 2.4e-08 M, concentration(Protein cysteine) 1e-05 M, concentration(Mg2+) 0.005 M, kcat 0.017 ± 0.002 s^-1, concentration(trans,trans-Farnesyl diphosphate) 1e-06 M
  - Protein cysteine + trans,trans-Farnesyl diphosphate => S-Farnesyl protein + Diphosphate; cofactor Mg2+; concentration(Protein cysteine) 1e-05 M, concentration(Farnesyl diphosphate) 1e-06 M, Km(Mg2+) 0.11 ± 0.03 M, concentration(Enzyme) 2.4e-08 M, kcat 0.017 ± 0.002 s^-1, concentration(Mg2+) 0.005 M
  - trans,trans-Farnesyl diphosphate + Protein cysteine => Diphosphate + S-Farnesyl protein; cofactor Mg2+; concentration(Protein cysteine) 1e-05 M, kcat 0.0027 ± 0.0003 s^-1, concentration(Farnesyl diphosphate) 1e-06 M, concentration(Mg2+) 0.005 M, concentration(Enzyme) 2.4e-08 M
  - trans,trans-Farnesyl diphosphate + Protein cysteine => Diphosphate + S-Farnesyl protein; cofactor Mn2+; concentration(Enzyme) 2.4e-08 M, concentration(Farnesyl diphosphate) 1e-06 M, concentration(Protein cysteine) 1e-05 M, concentration(Mn2+) 0.005 M, kcat 0.0027 ± 0.0003 s^-1
  - Protein cysteine + trans,trans-Farnesyl diphosphate => Diphosphate + S-Farnesyl protein; cofactor Mg2+; rate const. 0.032 ± 0.001 s^-1, concentration(Farnesyl diphosphate) 4e-07 M, concentration(Mg2+) 1e-05 to 0.06 M, concentration(Protein cysteine) 0.0001 M, rate const. 0.033 ± 0.001 s^-1, concentration(Enzyme) 8e-07 M
  - Protein cysteine + trans,trans-Farnesyl diphosphate => S-Farnesyl protein + Diphosphate; cofactor Mn2+; concentration(Farnesyl diphosphate) 4e-07 M, rate const. 0.024 ± 0.001 s^-1, rate const. 0.77 ± 0.07 s^-1, Km(Mn2+) 0.037 ± 0.005 M, concentration(Protein cysteine) 0.0001 M, concentration(Enzyme) 8e-07 M, concentration(Mn2+) 1e-05 to 0.06 M
  - trans,trans-Farnesyl diphosphate + Protein cysteine => Diphosphate + S-Farnesyl protein; cofactor Mn2+; concentration(Mn2+) 1e-05 to 0.06 M, rate const. 0.037 ± 0.003 s^-1, concentration(Enzyme) 8e-07 M, concentration(Protein cysteine) 0.0001 M, rate const. 0.033 ± 0.001 s^-1, concentration(Farnesyl diphosphate) 4e-07 M
  - Protein cysteine + trans,trans-Farnesyl diphosphate => S-Farnesyl protein + Diphosphate; cofactor Mg2+; concentration(Farnesyl diphosphate) 2e-08 M, concentration(Enzyme) 1e-08 to 2e-07 M, concentration(Mg2+) 0.005 M, Kd(Farnesyl diphosphate) 6e-08 ± 1.6e-08 M
Rattus norvegicus: protein farnesyltransferase (EC 2.5.1.58), Fnta (Q04631), Fntb (Q02293), Fnta (Q04631). Source: Positively charged side chains in protein farnesyltransferase enhance catalysis by stabilizing the formation of the diphosphate leaving group (PMID 15122891).
  - trans,trans-Farnesyl diphosphate + Protein cysteine => S-Farnesyl protein + Diphosphate; concentration(Enzyme) 2.4e-08 M, kcat 0.013 ± 0.001 s^-1, concentration(Protein cysteine) 1e-05 M, concentration(Farnesyl diphosphate) 1e-06 M
  - Protein cysteine + trans,trans-Farnesyl diphosphate => S-Farnesyl protein + Diphosphate; kcat 0.015 ± 0.002 s^-1, concentration(Farnesyl diphosphate) 1e-06 M, concentration(Protein cysteine) 1e-05 M, concentration(Enzyme) 2.4e-08 M
  - Protein cysteine + trans,trans-Farnesyl diphosphate => Diphosphate + S-Farnesyl protein; concentration(Enzyme) 2.4e-08 M, concentration(Farnesyl diphosphate) 1e-06 M, concentration(Protein cysteine) 1e-05 M, kcat 0.057 ± 0.008 s^-1
  - trans,trans-Farnesyl diphosphate + Protein cysteine => S-Farnesyl protein + Diphosphate; concentration(Protein cysteine) 1e-05 M, kcat 0.025 ± 0.002 s^-1, concentration(Farnesyl diphosphate) 1e-06 M, concentration(Enzyme) 2.4e-08 M
  - Protein cysteine + trans,trans-Farnesyl diphosphate => Diphosphate + S-Farnesyl protein; concentration(Protein cysteine) 1e-05 M, kcat 0.024 ± 0.001 s^-1, concentration(Farnesyl diphosphate) 1e-06 M, concentration(Enzyme) 2.4e-08 M